Fur regulon
Thermoanaerobacter tengcongensis MB4, RegPrecise 3

Biological process: Iron homeostasis
Effector: Iron ion, (Fe2+)
Regulator family: FUR
Regulator locus tag: TTE1252
Regulog: Fur - Thermoanaerobacterales
Regulator type: Transcription factor
Regulation mode: repressor
Size: 13 genes in 6 operons
Method: comparative genomics reconstruction; positions are relative to the first gene's start codon

Regulated operons:
- sufC-sufB-sufD-sufS-sufE. Site: AAAGAAAATAATTATCAAC at -120 (score 5.3). Genes: sufC (TTE2673): Iron-sulfur cluster assembly ATPase protein SufC; sufB (TTE2672): Iron-sulfur cluster assembly protein SufB; sufD (TTE2671): Iron-sulfur cluster assembly protein SufD; sufS (TTE2670): Cysteine desulfurase (EC 2.8.1.7), SufS subfamily; sufE (TTE2669): Putative iron-sulfur cluster assembly scaffold protein for SUF system, SufE2.
- ftn. Site: ATGGAGAATTATTTTCAAG at 78 (score 5.3). Genes: ftn (TTE0959): Ferritin, Dps family protein.
- feoA3-feoA2-feoB2. Site: AATGAGAATTATTCTCAAT at -71 (score 6.2). Genes: feoA3 (TTE1861): Ferrous iron transport protein A; feoA2 (TTE1860): Ferrous iron transport protein A; feoB2 (TTE1858): Ferrous iron transport protein B.
- fur. Site: ATTGAAAATGAATATCATA at -56 (score 6.1). Genes: fur (TTE1252): Transcriptional regulator for iron transport and metabolism, Fur family.
- mmt1. Site: ATTGAAGTTGATTTTCAAT at -109 (score 5.6). Genes: mmt1 (TTE0105): Cobalt-zinc-cadmium resistance protein.
- feoA1-feoB1. Site: ATTGATAATGATTTTCACT at -33 (score 6.1). Genes: feoA1 (TTE0242): Ferrous iron transport protein A; feoB1 (TTE0243): Ferrous iron transport protein B.
